Pathway figure: The Biosynthesis of Spinosyn in Saccharopolyspora spinosa: Synthesis of the Cross-Bridging Precursor and Identification of the Function of SpnJ
Paper: The Biosynthesis of Spinosyn in Saccharopolyspora spinosa: Synthesis of the Cross-Bridging Precursor and Identification of the Function of SpnJ. Hak Joong Kim, et al. J Am Chem Soc. ;129(47):14582-14584. PMC2515269, SF1

Caption: If 4 is indeed a precursor of the polycyclic aglycone and the cross–bridging reactions are all post-cyclization events, oxidation of the 15-hydroxyl group of 4 to a keto group (4 → 5), and deprotonation at C-14 to form the C-3/C-14 linkage (5 → 6 → 7) likely occur first (, route A). Subsequent deprotonation at C-14 of 7 and elimination of the 11-hydroxyl group to give 8 is expected to trigger the second cross-coupling reaction (8 → 9) to produce the as-indacene core. However, it is also possible that the initial oxidation of the 15-hydroxyl group takes place on the linear precursor 3 when it is still linked to the acyl carrier protein (ACP) associated with the polyketide synthase SpnE (, route B). The keto product 10 is next cleaved from ACP catalyzed by a thioesterase (TE) to give 5, which then undergoes sequential cyclizations in a similar manner as described above. In this pathway, compound 4 is bypassed.
